Aptamers targeting excessive coagulation activation
Emerging role of nucleic acid aptamers in sepsis-induced coagulopathy: Future perspectives in diagnostics and therapeutics. Maeva Martin, et al. Ann Intensive Care. 2026;16(NA). PMC12934434, F4

Aptamers targeting excessive coagulation activation. Excess of coagulation activation (1) and downregulation of endogenous anticoagulants (2) in septic DIC forms stable fibrin clot responsible of organ failure. Inhibitor aptamers are in red whereas agonist aptamer is in green. The coagulation cascade factors are highlighted in cyan. Endogenous anticoagulants are represented in purple. NET: neutrophil extracellular trap, TF: tissue factor, FXIIa: Factor XII activated, AT: antithrombin, TM: thrombomodulin, APC: activated protein C, TFPI: tissue factor pathway inhibitor

Text mining of the figure suggests these Homo sapiens genes: TF, F2, FIBIN, APC, TFPI
Text mining of the figure suggests these Mus musculus genes: Reg1, Fibin, Apc, tm, Tfpi
